CYP2E1 activation and formation of protein adducts leading to neurodegeneration
Adverse outcome pathway 260, AOP-Wiki

Abstract:
The AOP has two different MIEs: protein adduct formation (MIEa) and CYP2E1 activation (MIEb). Protein adduct formation is the interaction between a chemical, or reactive metabolite, and a protein at molecular level. During this interaction a covalent bond is formed which occurs due to the reaction between an electrophilic chemical and the nucleophilic part of a protein. When a chemical forms a covalent bond with a protein the protein is damaged and can loses its function. Acetaldehyde, the metabolite of ethanol, is also one of these chemicals known to form protein adducts. This is why protein adduct formation is added in this AOP based on ethanol. CYP2E1 is one of the enzymes responsible for the metabolism of ethanol, and because of this metabolic activity the MIE in added in this AOP. CYP2E1 participates in the metabolism of endogenous, small and hydrophobic compounds using a oxidation reaction. CYP2E1 is mainly expressed in rat liver cells, but can also be found in rat brain cells. Furthermore, in the human brain CYP2E1 expression is mainly found in the amygdala and prefrontal cortex. At higher concentrations of ethanol the expression of CYP2E1 increases, as well as the activity of CYP2E1 since it has a relatively high Km value for ethanol. In this AOP four different KEs are used, which are oxidative stress (KE1), lipid peroxidation (KE2), unfolded protein response (UPR) (KE3) and apoptosis (KE4). Oxidative stress can be defined as the imbalance between ROS and defence mechanisms against these ROS. ROS levels in a cell can rise which leads to damage by the oxidizing free radicals. Lipid peroxidation is a form of direct damage to lipids in the cell membrane or organelle membranes. The cell membrane will eventually break due to the build-up of all the damage. MDA and 4-hydroxynonenal (HNE) are two products of lipid peroxidation. UPR is a reaction activated by stress in the endoplasmic reticulum (ER). ER stress can be induced by too much protein folding which reaches a higher level than the folding capacity. Also accumulation of unfolded protein in the ER and protein adducts formation with important endoplasmic proteins can induce ER stress, which activates UPR. The final KE is apoptosis, which is programmed cell death in general. The process of apoptosis is well regulated and several signal proteins are known to induce the apoptotic process.

Events in order:
1. Molecular initiating event: CYP2E1 Activation [molecular level]
2. Molecular initiating event: Protein Adduct Formation [molecular level]
3. Key event: Increase, Oxidative Stress [molecular level]
4. Key event: Lipid Peroxidation [molecular level]
5. Key event: Unfolded Protein Response [molecular level]
6. Key event: General Apoptosis [cellular level]
7. Adverse outcome: Neurodegeneration [organ level]

Causal links:
- CYP2E1 Activation leads to Increase, Oxidative Stress (adjacent, evidence moderate, quantitative understanding moderate)
- Increase, Oxidative Stress leads to Lipid Peroxidation (adjacent, evidence high, quantitative understanding high)
- Increase, Oxidative Stress leads to Unfolded Protein Response (adjacent, evidence moderate, quantitative understanding moderate)
- Lipid Peroxidation leads to Protein Adduct Formation (adjacent, evidence high, quantitative understanding high)
- Lipid Peroxidation leads to General Apoptosis (adjacent, evidence high, quantitative understanding high)
- Protein Adduct Formation leads to Unfolded Protein Response (adjacent, evidence moderate, quantitative understanding moderate)
- Unfolded Protein Response leads to General Apoptosis (adjacent, evidence high, quantitative understanding high)
- General Apoptosis leads to Neurodegeneration (adjacent, evidence high, quantitative understanding high)

Prototypical stressors: Acetaminophen (CAS 60-35-5, 103-90-2, 968-81-0); Enflurane (CAS 13838-16-9); Halothane (CAS 151-67-7); Isoflurane (CAS 26675-46-7); Methoxyflurane (CAS 76-38-0); Sevoflurane (CAS 28523-86-6); Chemical:584015 (1-~13~C)Aniline; Chlorzoxazone (CAS 95-25-0); Titanium oxide (TiO) (CAS 12137-20-1); Isoniazid (CAS 54-85-3); Ethanol (CAS 64-17-5)

Taxa (evidence): human

Essentiality of the key events:
Key Event | Essentiality
MIEa (Protein Adduct Formation) | Moderate support. Activation of MIEa induces increased activation of KE 3, but direct evidence is not available. One theory about the mechanism is that adducts are formed with critical ER proteins. (Haberzettl, P. & Hill, B. G., 2013; Galligan, J. J. et al., 2014; Cumaoglu, A. et al., 2014; Kessova, I. G. & Cederbaum, A. I., 2005; Huličiak, M. et al., 2012; Sadrieh, N. & Thomas, P. E., 1994; Shin, N. Y. et al., 2007; Sapkota, M. & Wyatt, T. A., 2015; Tuma, D. J., 2002)
MIEb (CYP2E1 Activation) | High support. Direct evidence is available which prevents the upstream KE 1. CYP2E1 knockout as well as inhibition studies are performed. Activation of CYP2E1 by stressors also showed an increased. (Valencia-Olvera, A. C. et al., 2014; Haorah, J. et al, 2008; Luo, J., 2014; Yang, L. & Cederbaum, A., 2011; Lakshman, M. R. et al., 2013; Jimenez-Lopez, J. M. & Cederbaum, A. I., 2005; Gonzalez, F. J., 2005; Albano, E. et al., 1996; Albano, E., 2006; Wu, D. et al., 2012; Cederbaum, A. I., 2010; Lu, Y. et al., 2010; Oneta, C. M. et al., 2002; Lieber, C. S., 2004; Emerit, J. et al., 2004)
KE 1 (Oxidative Stress) | High support. Direct and indirect evidence is available for the essentiality of KE 1. Blocking ROS formation inhibits upstream KE 2 and KE 3. The indirect evidence showed that higher ROS induction showed an increased activity of upstream KE 2 and KE 3.
KE 2 (Lipid Peroxidation) | High support. There is much indirect evidence available showing that inducement of lipid peroxidation can increase activity of MIEb and KE 4. The direct evidence of blocking HNE which results in inhibition of upstream KE 4 shows that there is link between KE 2 and KE 4 and that the underlying molecular pathway is known.
KE 3 (UPR) | Moderate support. There is direct as well as indirect evidence available which shows molecular understanding of how KE 3 can induce KE 4. The uncertainty lies in whether ER stress alone can induce KE 4, or that KE 1 also plays a role in it. This is more discussed in detail in chapter 4.
KE 4 (Apoptosis) | High support. Neurodegeneration is the loss of neuron cells in the brain.
See table below where an overview is provided of the direct and indirect evidence. For the meaning of numbering see Abstract and the image of the AOP,
Key event relatio-nship | Methods | Influence on downstream Key events | Direct/Indirect evidence
KER 1: MIEb ---> KE1 | 1. Stimulation of CYP2E1 by stressors in rat livers. 2. Inhibition studies of CYP2E1 in neuron cells. 3. CYP2E1 KO in mice where TBARS values are measured. 4. Induction of CYP2E1 results in higher ROS levels an higher CYP2E1 expression, study performed in granule neuron cells. | 1. Activation KE 1 2. Inhibition KE 1 3. Inhibition KE 1 4. Activation KE 1 | 1. Indirect 2. Direct 3. Direct 4. Indirect
KER 2: KE1 ---> KE2 | 1. Lower ROS level by adding higher concentrations of antioxidants or resveratrol (inhibitor of ROS). TBARS and LOOH product was measured in rat microsomes. 2. Correlation study where higher ROS levels increased lipid peroxidation in aging brains. | 1. Inhibition KE 2 2. Activation KE 2 | 1. Direct 2. Indirect
KER 3: KE1 ---> KE3 | 1. Lower ROS levels by overexpression of antioxidant SOD1, NAC or GSH resulted in induction of UPR markers. Measured in neuron cells. 2. Stimulation of ROS formation by ethanol, which induces the UPR response in 2 hours after exposure. | 1. Inhibition KE 3 2. Activation KE 3 | 1. Direct 2. Indirect
KER 4: KE2 ---> MIEa | 1.Proteomic detection techniques for HNE adducts, HNE is a reactive aldehyde product of lipid peroxidation. 2. SERS monitoring detection, showed link between increased lipid peroxidation and increased protein adduct formation. | 1. Activation MIEb 2. Activation MIEb | 1. Indirect 2. Indirect
KER 5: MIEa ---> KE3 | 1. HNE (known to form protein adducts) treatment in rat aortic smooth muscle cells induced expression of the PERK pathway, which is part of the UPR. Same study is also performed in different settings. 2. Some toxicants can form protein adducts with ER proteins, what can induce ER stress and the UPR. | 1. Activation KE 3 2. Activation KE 3 | 1. Indirect 2. Indirect
KER 6: KE2 ---> KE4 | 1. HNE can induce Fas/CD95DR expression, which regulated the extrinsic pathway of apoptosis. 2. Knockout of GSTA4 in mouse, which is an antioxidant for HNE, showed an increase in Fas expression. 3. ASK1 and JNK are activated by Fas. Increased HNE concentrations showed higher expression of ASK1 and JNK. When Fas was inhibited apoptosis was stopped. 4. HNE induces mitochondrial dysfunction which leads to apoptosis. Higher HNE levels showed increased expression of cytochrome c and caspases. Caspase 3 and 9 are mainly activated. Both are part of the intrinsic pathway of apoptosis. | 1. Activation KE 4 2. Inhibition KE 4 3. Activation KE 4 4. Activation KE 4 | 1. Indirect 2. Direct 3. Indirect 4. Indirect
KER 7: KE3 ---> KE4 | 1. Higher expression of IRE1 and PERK, which are UPR markers, showed an increase of caspases expression. These caspases play a major role in the apoptotic pathway. 2. Inhibition of ER stress by DHCR24 resulted in a lower level of CHOP expression. Also an inhibition of apoptosis was shown. | 1. Activation KE 4 2. Inhibition KE 4 | 1. Indirect 2. Direct
KER 8: KE4 ---> AO | 1. Neuron loss is detected in neurodegenerative diseases, such as Alzheimer. | 1. Activation AO | 1. Indirect

Quantitative considerations:
In AOP1 there are some knowledge gaps present which is one of the principles of the AOP concept. CYP2E1 activation is known to increase the ROS concentration in a cell, but the underlying mechanism is not completely understood. There are two main mechanisms which are suggested in literature, either CYP2E1 or NADPH oxidase could be the primary enzyme which is responsible for ROS formation and cause the further damage in the cells. NAPDH oxidase recycles the NADP+ which is formed during the reaction cycle of CYP2E1, during this cycle ROS is formed due to the uncoupling reaction. CYP2E1 shows a relatively high activity of NADPH oxidase activity and is poorly coupled with NADPH-cytochrome P450 reductase. When NADPH oxidase is inhibited by anti-CYP2E1 IgG a reduction of ROS induced lipid peroxidation was shown. Knock-out or inhibition of CYP2E1 itself resulted in lower oxidative stress. A study performed by Bradford et al. showed that NADPH oxidase knock-out mice attenuated liver injury, where CYP2E1 knock-out mice did not show attenuating of liver injury. On the other hand, NADHP oxidase knock-out mice did not reduce oxidative stress damage to DNA, where CYP2E1 knock-out mice did reduced the damage. Another study by Zhang et al. looked at the influence of NADPH oxidase, an inhibiter against NADPH oxidase was used which reduced the formation of ROS in PC12 cells. Finally, Shah et al. and Furukawa et al. also showed that NADPH oxidase inhibition leads to a reduced formation of ROS, both studies were done in different disease context. The principle of ROS formation by NADPH oxidase is the formation of H2O2 since O2 is used as a substrate. By the Fenton-Weiss-Haber reaction multiple oxidants can be produces. But as mentioned above, several studies showed that CYP2E1 inhibition alone is enough to reduce ROS formation. To take into account, studies described above are all done in liver cells. The mechanism of CYP2E1 activation could be different in the brain.
Another knowledge gap is the mechanism of protein adducts that can induce ER stress, and ultimately the UPR. The assumed mechanism is that protein adducts are formed with critical ER proteins, which leads to the dysfunction of the ER. Furthermore, it is also a possibility that protein adducts inhibit the folding of proteins. These proteins can accumulate in the ER and when the protein accumulation is higher than the capacity ER stress is induced. Further research must be done to define the mechanism of how ER stress is induced by protein adducts, which will eventually lead to the UPR.

References:
Leist, M. et al. Adverse outcome pathways: opportunities, limitations and open questions. Arch. Toxicol. 204, 1–29 (2017).
LoPachin, R. M. & DeCaprio, A. P. Protein adduct formation as a molecular mechanism in neurotoxicity. Toxicological Sciences 86, 214–225 (2005).
Cederbaum, A. I. Alcohol Metabolism. Clinics in Liver Disease 16, 667–685 (2012).
Sapkota, M. & Wyatt, T. A. Alcohol, aldehydes, adducts and airways. Biomolecules 5, 2987–3008 (2015).
Tuma, D. J. Role of malondialdehyde-acetaldehyde adducts in liver injury. Free Radical Biology and Medicine 32, 303–308 (2002).
Neafsey, P. et al. Genetic polymorphism in CYP2E1: Population distribution of CYP2E1 activity. Journal of Toxicology and Environmental Health - Part B: Critical Reviews 12, 362–388 (2009).
Zimatkin, S. M., Pronko, S. P., Vasiliou, V., Gonzalez, F. J. & Deitrich, R. A. Enzymatic mechanisms of ethanol oxidation in the brain. Alcohol. Clin. Exp. Res. 30, 1500–1505 (2006).
Toselli, F. et al. Expression of CYP2E1 and CYP2U1 proteins in amygdala and prefrontal cortex: Influence of alcoholism and smoking. Alcohol. Clin. Exp. Res. 39, 790–797 (2015).
Zakhari, S. Alcohol metabolism and epigenetics changes. Alcohol Res. 35, 6–16 (2013).
Valencia-Olvera, A. C., Morán, J., Camacho-Carranza, R., Prospéro-García, O. & Espinosa-Aguirre, J. J. CYP2E1 induction leads to oxidative stress and cytotoxicity in glutathione-depleted cerebellar granule neurons. Toxicol. Vitr. 28, 1206–1214 (2014).
Ayala, A., Muñoz, M. F. & Argüelles, S. Lipid peroxidation: Production, metabolism, and signaling mechanisms of malondialdehyde and 4-hydroxy-2-nonenal. Oxidative Medicine and Cellular Longevity 2014, (2014).
Foufelle, F. & Fromenty, B. Role of endoplasmic reticulum stress in drug-induced toxicity. Pharmacol. Res. Perspect. 4, e00211 (2016).
Shtilbans, V., Wu, M. & Burstein, D. E. Evaluation of apoptosis in cytologic specimens. Diagnostic Cytopathology 38, 685–697 (2010).
Wu, J., Sun, J. & Xue, Y. Involvement of JNK and P53 activation in G2/M cell cycle arrest and apoptosis induced by titanium dioxide nanoparticles in neuron cells. Toxicol. Lett. 199, 269–276 (2010).
Redza-Dutordoir, M. & Averill-Bates, D. A. Activation of apoptosis signalling pathways by reactive oxygen species. Biochim. Biophys. Acta - Mol. Cell Res. 1863, 2977–2992 (2016).
Cederbaum, A. I. Role of Cytochrome P450 and Oxidative Stress in Alcohol-Induced Liver Injury. AIMSCI Inc. (2017).
Haorah, J. et al. Mechanism of alcohol-induced oxidative stress and neuronal injury. Free Radic. Biol. Med. 45, 1542–1550 (2008).
Sapkota, M. & Wyatt, T. A. Alcohol, aldehydes, adducts and airways. Biomolecules 5, 2987–3008 (2015).
Tuma, D. J. Role of malondialdehyde-acetaldehyde adducts in liver injury. Free Radical Biology and Medicine 32, 303–308 (2002).
Valencia-Olvera, A. C., Morán, J., Camacho-Carranza, R., Prospéro-García, O. & Espinosa-Aguirre, J. J. CYP2E1 induction leads to oxidative stress and cytotoxicity in glutathione-depleted cerebellar granule neurons. Toxicol. Vitr. 28, 1206–1214 (2014).
Ayala, A., Muñoz, M. F. & Argüelles, S. Lipid peroxidation: Production, metabolism, and signaling mechanisms of malondialdehyde and 4-hydroxy-2-nonenal. Oxidative Medicine and Cellular Longevity 2014, (2014).
Uttara, B., Singh, A. V, Zamboni, P. & Mahajan, R. T. Oxidative stress and neurodegenerative diseases: a review of upstream and downstream antioxidant therapeutic options. Curr. Neuropharmacol. 7, 65–74 (2009).
Andringa, K. K., Udoh, U. S., Landar, A. & Bailey, S. M. Proteomic analysis of 4-hydroxynonenal (4-HNE) modified proteins in liver mitochondria from chronic ethanol-fed rats. Redox Biol. 2, 1038–1047 (2014).
Albano, E. et al. Role of cytochrome P4502E1-dependent formation of hydroxyethyl free radical in the development of liver damage in rats intragastrically fed with ethanol. Hepatology 23, 155–163 (1996).
Wu, D., Wang, X., Zhou, R., Yang, L. & Cederbaum, A. I. Alcohol steatosis and cytotoxicity: The role of cytochrome P4502E1 and autophagy. Free Radic. Biol. Med. 53, 1346–1357 (2012).
Lu, Y., Wu, D., Wang, X., Ward, S. C. & Cederbaum, A. I. Chronic alcohol-induced liver injury and oxidant stress are decreased in cytochrome P4502E1 knockout mice and restored in humanized cytochrome P4502E1 knock-in mice. Free Radic. Biol. Med. 49, 1406–1416 (2010).
Sultana, R., Perluigi, M. & Butterfield, D. A. Lipid peroxidation triggers neurodegeneration: A redox proteomics view into the Alzheimer disease brain. Free Radical Biology and Medicine 62, 157–169 (2013).
Devasagayam, T. P. A., Kamat, J. P., Mohan, H. & Kesavan, P. C. Caffeine as an antioxidant: Inhibition of lipid peroxidation induced by reactive oxygen species. Biochim. Biophys. Acta - Biomembr. 1282, 63–70 (1996).
Leutner, S., Eckert, A. & Müller, W. E. ROS generation, lipid peroxidation and antioxidant enzyme activities in the aging brain. J. Neural Transm. 108, 955–967 (2001).
Nosáľ, R. et al. On the molecular pharmacology of Resveratrol on oxidative burst inhibition in professional phagocytes. Oxid. Med. Cell. Longev. 2014, (2014).
Ramirez-Alvarado, M., Kelly, J. W. & Dobson, C. M. Protein Misfolding Diseases: Current and Emerging Principles and Therapies. Protein Misfolding Diseases: Current and Emerging Principles and Therapies (2010). doi:10.1002/9780470572702
Hayashi, T. et al. Damage to the endoplasmic reticulum and activation of apoptotic machinery by oxidative stress in ischemic neurons. J. Cereb. Blood Flow Metab. 25, 41–53 (2005).
Chen, G. et al. Ethanol promotes endoplasmic reticulum stress-induced neuronal death: Involvement of oxidative stress. J. Neurosci. Res. 86, 937–946 (2008).
Tsedensodnom, O., Vacaru, A. M., Howarth, D. L., Yin, C. & Sadler, K. C. Ethanol metabolism and oxidative stress are required for unfolded protein response activation and steatosis in zebrafish with alcoholic liver disease. Dis. Model. Mech. 6, 1213–1226 (2013).
Cano, M. et al. Oxidative stress induces mitochondrial dysfunction and a protective unfolded protein response in RPE cells. Free Radic. Biol. Med. 69, 1–14 (2014).
Poli, G. et al. Enzymatic impairment induced by biological aldehydes in intact rat liver cells. Res. Commun. Chem. Pathol. Pharmacol. 38, (1982).
Siems, W. & Grune, T. Intracellular metabolism of 4-hydroxynonenal. in Molecular Aspects of Medicine 24, 167–175 (2003).
Codreanu, S. G., Zhang, B., Sobecki, S. M., Billheimer, D. D. & Liebler, D. C. Global analysis of protein damage by the lipid electrophile 4-hydroxy-2-nonenal. Mol. Cell. Proteomics 8, 670–80 (2009).
Gong, T. et al. Rapid SERS monitoring of lipid-peroxidation-derived protein modifications in cells using photonic crystal fiber sensor. Journal of Biophotonics 9, 32–37 (2016).
Haberzettl, P. & Hill, B. G. Oxidized lipids activate autophagy in a JNK-dependent manner by stimulating the endoplasmic reticulum stress response. Redox Biol. 1, 56–64 (2013).
Galligan, J. J. et al. Oxidative stress-mediated aldehyde adduction of GRP78 in a mouse model of alcoholic liver disease: Functional independence of ATPase activity and chaperone function. Free Radic. Biol. Med. 73, 411–420 (2014).
Cumaoglu, A., Arıcıoglu, A. & Karasu, C. Redox status related activation of endoplasmic reticulum stress and apoptosis caused by 4-hydroxynonenal exposure in INS-1 cells. Toxicol. Mech. Methods 24, 362–367 (2014).
Kessova, I. G. & Cederbaum, A. I. The effect of CYP2E1-dependent oxidant stress on activity of proteasomes in HepG2 cells. J Pharmacol Exp Ther 315, 304–312 (2005).
Huličiak, M. et al. Covalent binding of cisplatin impairs the function of Na +/K +-ATPase by binding to its cytoplasmic part. Biochem. Pharmacol. 83, 1507–1513 (2012).
Sadrieh, N. & Thomas, P. E. Characterization of rat cytochrome P450 isozymes involved in the covalent binding of cyclosporin A to microsomal proteins. Toxicol. Appl. Pharmacol. 127, 222–232 (1994).
Shin, N. Y., Liu, Q., Stamer, S. L. & Liebler, D. C. Protein targets of reactive electrophiles in human liver microsomes. Chem. Res. Toxicol. 20, 859–867 (2007).
Dalleau, S., Baradat, M., Guéraud, F. & Huc, L. Cell death and diseases related to oxidative stress: 4-hydroxynonenal (HNE) in the balance. Cell Death Differ. 20, 1615–30 (2013).
Li, J. et al. Regulation of CD95 (Fas) expression and Fas-mediated apoptotic signaling in HLE B-3 cells by 4-hydroxynonenal. Biochemistry 45, 12253–12264 (2006).
Engle, M. R. et al. Physiological role of mGSTA4-4, a glutathione S-transferase metabolizing 4-hydroxynonenal: Generation and analysis of mGsta4 null mouse. Toxicol. Appl. Pharmacol. 194, 296–308 (2004).
Sharma, R. et al. 4-Hydroxynonenal self-limits Fas-mediated DISC-independent apoptosis by promoting export of Daxx from the nucleus to the cytosol and its binding to Fas. Biochemistry 47, 143–156 (2008).
Liu, W., Porter, N. A., Schneider, C., Brash, A. R. & Yin, H. Formation of 4-hydroxynonenal from cardiolipin oxidation: Intramolecular peroxyl radical addition and decomposition. Free Radic. Biol. Med. 50, 166–178 (2011).
Moreira, P. I. et al. Mitochondria: A therapeutic target in neurodegeneration. Biochimica et Biophysica Acta - Molecular Basis of Disease 1802, 212–220 (2010).
Liu, W. et al. 4-Hydroxynonenal Induces a Cellular Redox Status-Related Activation of the Caspase Cascade for Apoptotic Cell Death. J. Cell Sci. 113 ( Pt 4, 635–641 (2000).
Knoll, N. et al. Genotoxicity of 4-hydroxy-2-nonenal in human colon tumor cells is associated with cellular levels of glutathione and the modulation of glutathione S-transferase A4 expression by butyrate. Toxicol. Sci. 86, 27–35 (2005).
Hiramatsu, N. et al. Translational and posttranslational regulation of XIAP by eIF2 and ATF4 promotes ER stress-induced cell death during the unfolded protein response. Mol. Biol. Cell 25, 1411–1420 (2014).
Shah, A. & Kumar, A. Methamphetamine-mediated endoplasmic reticulum (ER) stress induces type-1 programmed cell death in astrocytes via ATF6, IRE1 beta and PERK pathways. Oncotarget 7, 46100–46119 (2016).
Han, J. et al. ER-stress-induced transcriptional regulation increases protein synthesis leading to cell death. Nat. Cell Biol. 15, 481–490 (2013).
Lu, X. et al. 3 ??-hydroxysteroid-?? 24 reductase (DHCR24) protects neuronal cells from apoptotic cell death induced by Endoplasmic Reticulum (ER) stress. PLoS One 9, (2014).
Shah, A., Kumar, S., Simon, S. D., Singh, D. P. & Kumar, A. HIV gp120- and methamphetamine-mediated oxidative stress induces astrocyte apoptosis via cytochrome P450 2E1. Cell Death Dis. 4, (2013).
Ekström, G. & Ingelman-Sundberg, M. Rat liver microsomal NADPH-supported oxidase activity and lipid peroxidation dependent on ethanol-inducible cytochrome P-450 (P-450IIE1). Biochem. Pharmacol. 38, 1313–1319 (1989).
Lu, Y. & Cederbaum, A. I. CYP2E1 and oxidative liver injury by alcohol. Free Radical Biology and Medicine 44, 723–738 (2008).
Rashba-Step, J., Turro, N. J. & Cederbaum, A. I. Increased NADPH- and NADH-dependent production of superoxide and hydroxyl radical by microsomes after chronic ethanol treatment. Arch Biochem Biophys 300, 401–408 (1993).
Bradford, B. U. et al. Cytochrome P450 CYP2E1, but not nicotinamide adenine dinucleotide phosphate oxidase, is required for ethanol-induced oxidative DNA damage in rodent liver. Hepatology 41, 336–344 (2005).
Furukawa, S. et al. Increased oxidative stress in obesity and its impact on metabolic syndrome. J. Clin. Invest. 114, 1752–1761 (2004).